Curated chemical-gene interactions, Comparative Toxicogenomics Database
Organism: Anguilla anguilla

The compound results in decreased activity of protein:
- CYP1A (PMID 18378298)

Compound: Trinitrotoluene (MeSH D014303)
